19-oxo-11-deoxycorticosterone acetate
Mus musculus, Comparative Toxicogenomics Database, MeSH C040168

Interactions in context:
- [19-oxo-11-deoxycorticosterone acetate co-treated with Potassium Chloride co-treated with Sodium Chloride] affects the activity of EDNRA protein (PMID 18516094)
